Passive transport by Aquaporins

Organism: Homo sapiens
Source: Reactome R-HSA-432047; GO: water transport (GO:0006833)

Aquaporins (AQP's) are six-pass transmembrane proteins that form channels in membranes. Each monomer contains a central channel formed in part by two asparagine-proline-alanine motifs (NPA boxes) that confer selectivity for water and/or solutes. The monomers assemble into tetramers. During passive transport by Aquaporins most aquaporins (i.e. AQP0/MIP, AQP1, AQP2, AQP3, AQP4, AQP5, AQP7, AQP8, AQP9, AQP10) transport water into and out of cells according to the osmotic gradient across the membrane. Four aquaporins (the aquaglyceroporins AQP3, AQP7, AQP9, AQP10) conduct glycerol, three aquaporins (AQP7, AQP9, AQP10) conduct urea, and one aquaporin (AQP6) conducts anions, especially nitrate. AQP8 also conducts ammonia in addition to water.
AQP11 and AQP12, classified as group III aquaporins, were identified as a result of the genome sequencing project and are characterized by having variations in the first NPA box when compared to more traditional aquaporins. Additionally, a conserved cysteine residue is present about 9 amino acids downstream from the second NPA box and this cysteine is considered indicative of group III aquaporins. Purified AQP11 incorporated into liposomes showed water transport. Knockout mice lacking AQP11 had fatal cyst formation in the proximal tubule of the kidney. Exogenously expressed AQP12 showed intracellular localization. AQP12 is expressed exclusively in pancreatic acinar cells.
Aquaporins are important in fluid and solute transport in various tissues. During Transport of glycerol from adipocytes to the liver by Aquaporins, glycerol generated by triglyceride hydrolysis is exported from adipocytes by AQP7 and is imported into liver cells via AQP9. AQP1 plays a role in forming cerebrospinal fluid and AQP1, AQP4, and AQP9 appear to be important in maintaining fluid balance in the brain. AQP0, AQP1, AQP3, AQP4, AQP8, AQP9, and AQP11 play roles in the physiology of the hepatobiliary tract.
In the kidney, water and solutes are passed out of the bloodstream and into the proximal tubule via the slit-like structure formed by nephrin in the glomerulus. Water is reabsorbed from the filtrate during its transit through the proximal tubule, the descending loop of Henle, the distal convoluted tubule, and the collecting duct. Aquaporin-1 (AQP1) in the proximal tubule and the descending thin limb of Henle is responsible for about 90% of reabsorption (as estimated from mouse knockouts of AQP1). AQP1 is located on both the apical and basolateral surface of epithelial cells and thus transports water through the epithelium and back into the bloodstream. In the collecting duct epithelial cells have AQP2 on their apical surfaces and AQP3 and AQP4 on their basolateral surfaces to transport water across the epithelium. Vasopressin regulates renal water homeostasis via Aquaporins by regulating the permeability of the epithelium through activation of a signaling cascade leading to the phosphorylation of AQP2 and its translocation from intracellular vesicles to the apical membrane of collecting duct cells.
Here, three views of aquaporin-mediated transport have been annotated: a generic view of transport mediated by the various families of aquaporins independent of tissue type (Passive transport by Aquaporins), a view of the role of specific aquaporins in maintenance of renal water balance (Vasopressin regulates renal water homeostasis via Aquaporins), and a view of the role of specific aquaporins in glycerol transport from adipocytes to the liver (Transport of glycerol from adipocytes to the liver by Aquaporins).
Evidence (PubMed): 18173545, 19096775, 17513417, 16764946, 19096781, 11773613, 15340377, 18566824, 17222168, 19096770, 17961083, 15901243, 15924268, 19448080

Parent pathway: Aquaporin-mediated transport

Steps (the source gives no order; links and order are inferred where one step's product is used by another):

Reaction 1: Aquaporins passively transport urea into cells
Inputs: Urea [extracellular region]
Outputs: Urea [cytosol]
Enzyme or catalyst: AQP9,10 [plasma membrane], urea channel activity
Aquaporin-9 (AQP9) and AQP10 are 6-pass transmembrane proteins that passively transport urea across the plasma membrane through a pore in each subunit of a homotetramer.
Where:
  AQP9,10 = any of AQP10 tetramer, AQP9 tetramer
  AQP10 tetramer = complex of 4 AQP10
  AQP9 tetramer = complex of 4 AQP9
Evidence (PubMed): 10564231, 11027599, 18762715, 12084581, 19590626, 11573934, 18678926
Followed by: step 2

Reaction 2: Aquaporins passively transport urea out of cells
Inputs: Urea [cytosol]
Outputs: Urea [extracellular region]
Enzyme or catalyst: AQP9,10 [plasma membrane], urea channel activity
Aquaporin-9 (AQP9) and AQP10 are 6-pass transmembrane proteins that passively transport urea across the plasma membrane through a pore in each subunit of a homotetramer.
Evidence (PubMed): 10564231, 11027599, 18762715, 12084581, 19590626, 11573934
Followed by: step 1

Reaction 3: Aquaporin-6 passively transports anions into vesicles
Inputs: Anions transported by Aquaporin-6 [cytosol]
Outputs: Anions transported by Aquaporin-6 [transport vesicle]
Enzyme or catalyst: AQP6 tetramer [transport vesicle membrane], monoatomic anion channel activity (active unit: AQP6)
Aquaporin-6 (AQP6) passively transports anions across membranes. Rat AQP6 has been shown to transport anions, with the highest permeability for nitrate, the lowest permeability for fluoride, and low permeability for water. In rat AQP6 is expressed in the acid-secreting type-A intercalated cells of renal ducts where it co-localizes with the proton-ATPase in the membranes of intracellular vesicles. AQP6 is gated by low pH.
Where:
  Anions transported by Aquaporin-6 = any of Br-, Cl-, F-, I-, NO3-
  Br- = bromide
  F- = fluoride
  I- = iodide
  NO3- = nitrate
  AQP6 tetramer = complex of 4 AQP6
Evidence (PubMed): 8812490
Followed by: step 4

Reaction 4: Aquaporin-6 passively transports anions out of vesicles
Inputs: Anions transported by Aquaporin-6 [transport vesicle]
Outputs: Anions transported by Aquaporin-6 [cytosol]
Enzyme or catalyst: AQP6 tetramer [transport vesicle membrane], monoatomic anion channel activity (active unit: AQP6)
Aquaporin-6 (AQP6) passively transports anions across membranes. Rat AQP6 has been shown to transport anions, with the highest permeability for nitrate, the lowest permeability for fluoride, and low permeability for water. In rat AQP6 is expressed in the acid-secreting type-A intercalated cells of renal ducts where it co-localizes with the proton-ATPase in the membranes of intracellular vesicles. AQP6 is gated by low pH.
Evidence (PubMed): 8812490
Followed by: step 3

Reaction 5: Aquaporins passively transport glycerol into cells
Inputs: glycerol [extracellular region]
Outputs: Glycerol [cytosol]
Enzyme or catalyst: AQP3,7,9,10 [plasma membrane], glycerol channel activity
Aquaporin-3 (AQP3), AQP7, AQP9, and AQP10 are 6-pass transmembrane proteins that passively transport glycerol across the plasma membrane through a pore in each subunit of a homotetramer.
Where:
  AQP3,7,9,10 = any of AQP10 tetramer, AQP3 tetramer, AQP7 tetramer, AQP9 tetramer
  AQP3 tetramer = complex of 4 AQP3
  AQP7 tetramer = complex of 4 AQP7
Evidence (PubMed): 10564231, 11027599, 16596446, 18762715, 9405233, 16325777, 18555844, 18678926, 10510269, 12084581, 11573934, 19590626, 9369468, 11952783
Followed by: step 6

Reaction 6: Aquaporins passively transport glycerol out of cells
Inputs: Glycerol [cytosol]
Outputs: glycerol [extracellular region]
Enzyme or catalyst: AQP3,7,9,10 [plasma membrane], glycerol channel activity
Aquaporin-3 (AQP3), AQP7, AQP9, and AQP10 are 6-pass transmembrane proteins that passively transport glycerol across the plasma membrane through a pore in each subunit of a homotetramer.
Evidence (PubMed): 10564231, 11027599, 16596446, 18762715, 9405233, 16325777, 18555844, 18678926, 10510269, 12084581, 11573934, 19590626, 9369468, 11952783
Followed by: step 5

Reaction 7: Aquaporins passively transport water into cells
Inputs: H2O [extracellular region]
Outputs: H2O [cytosol]
Enzyme or catalyst: AQP0,1,2,3,4,5,7,8,9,10,11,12A [plasma membrane], water channel activity
Aquaporin-0 (AQP0, also known as MIP), AQP1, AQP2, AQP3, AQP4, AQP5, AQP6, AQP7, AQP8, AQP9, AQP10 and AQP11 are 6-pass transmembrane proteins that passively transport water across the plasma membrane according to the concentration gradient. Each molecule contains a water channel and subunits assemble into homotetramers. In principle water can move in either direction through an aquaporin, however in vivo flow may occur in only one direction. Conductance of water by AQP0 and AQP11 are low relative to other aquaporins. AQP11 and AQP12 are not fully characterised and their ability to to allow transport of water is still debated .
Where:
  AQP0,1,2,3,4,5,7,8,9,10,11,12A = any of Lens fiber major intrinsic protein (AQP0) tetramer, AQP1 tetramer, p-S256-AQP2 tetramer, AQP3 tetramer, AQP4 tetramer, AQP5 tetramer, AQP7 tetramer, Aquaporin-8 tetramer, AQP9 tetramer, AQP10 tetramer, AQP11 tetramer, AQP12A tetramer
  Lens fiber major intrinsic protein (AQP0) tetramer = complex of 4 MIP
  AQP1 tetramer = complex of 4 AQP1
  p-S256-AQP2 tetramer = complex of 4 p-S256-AQP2
  p-S256-AQP2: with O-phospho-L-serine at 256
  AQP4 tetramer = complex of 4 AQP4
  AQP5 tetramer = complex of 4 AQP5
  Aquaporin-8 tetramer = complex of 4 AQP8
  AQP11 tetramer = complex of 4 AQP11
  AQP12A tetramer = complex of 4 AQP12A
Evidence (PubMed): 11027599, 8855281, 11001937, 16325777, 7535000, 11532455, 11231887, 10510269, 19144687, 12084581, 8621489, 3049610, 19590626, 12801959, 19857466, 14514735, 11034202, 7530250, 18511455, 18555844, 23359558, 19574955, 18678926, 14701836, 8140421, 17920625, 17374283, 9829975, 11573934, 11952783, 10564231, 19383790, 17178220, 16596446, 18762715, 20147624, 11076974, 7510718, 14592814, 1373524, 21251984, 18948439, 7678419, 9405233, 15703994, 1510932, 19170255, 16407156, 15948717, 18768791, 9806845, 18202181, 18501347, 9369468

Reaction 8: Aquaporins passively transport water out of cells
Inputs: H2O [cytosol]
Outputs: H2O [extracellular region]
Enzyme or catalyst: AQP0,1,2,3,4,5,7,8,9,10,11,12A [plasma membrane], water channel activity
Aquaporin-0 (AQP0, also known as MIP), AQP1, AQP2, AQP3, AQP4, AQP5, AQP6, AQP7, AQP8, AQP9, AQP10 and AQP11 are 6-pass transmembrane proteins that passively transport water across the plasma membrane according to the concentration gradient. Each molecule contains a water channel and subunits assemble into homotetramers. In principle water can move in either direction through an aquaporin, however in vivo flow may occur in only one direction. Conductance of water by AQP0 and AQP11 are low relative to other aquaporins. AQP11 and AQP12 are not fully characterised and their ability to to allow transport of water is still debated .
Evidence (PubMed): 11027599, 8855281, 11001937, 16325777, 7535000, 11532455, 11231887, 10510269, 19144687, 12084581, 8621489, 3049610, 19590626, 12801959, 19857466, 14514735, 11034202, 7530250, 18511455, 18555844, 18678926, 14701836, 8140421, 17920625, 17374283, 9829975, 11573934, 11952783, 10564231, 19383790, 17178220, 16596446, 18762715, 20147624, 11076974, 7510718, 14592814, 1373524, 21251984, 18948439, 7678419, 9405233, 15703994, 1510932, 19170255, 15948717, 18768791, 9806845, 18202181, 18501347, 9369468

Participating genes (13): AQP1, AQP10, AQP11, AQP12A, AQP2, AQP3, AQP4, AQP5, AQP6, AQP7, AQP8, AQP9, MIP